Pathway figure: Proposed mechanism for RSV in the regulation of mtROS homeostasis through Sirt3 signaling pathway in HUVECs
Paper: Resveratrol regulates mitochondrial reactive oxygen species homeostasis through Sirt3 signaling pathway in human vascular endothelial cells. X Zhou, et al. Cell Death Dis. 2014 Dec;5(12):e1576. PMC4454164, Figure 7
Candidate Homo sapiens genes, from OCR of the figure and alias matching: IDH2, SIRT3, ROS1

Caption: Proposed mechanism for RSV in the regulation of mtROS homeostasis through Sirt3 signaling pathway in HUVECs. RSV triggers AMPK-PGC-1α signaling pathway, which is required for ERRα-dependent Sirt3 transcription and subsequent enrichment within the mitochondria, thereby leading to deacetylation and activation of mitochondrial enzymes involved in mtROS regulation as well as stimulation of mitochondrial ETC efficiency by upregulation of mtDNA-encoded gene expression and ATP synthesis, finally contributing to mtROS homeostasis in HUVECs. I, complex I; II, complex II; III, complex III; IV, complex IV; V, ATP synthase enzymes; Q, CoQ; Cytc, cytochrome c
